Kanamycin Action Pathway
Source: PathBank, through Pathway Commons. Organism: Homo sapiens.
Genes (0): 
Small molecules (3): ATP; adenosine 5'-monophosphate; diphosphate(4-)
Pathway Commons derived these pairs by rule from the database's reactions. Any PMIDs belong to those reactions, and may not test the pair.

Binary relations derived from the pathway's reactions:
ATP is used to produce adenosine 5'-monophosphate, diphosphate(4-).